Pathway figure: The molecular mechanisms governing extracellular vesicle (EV) biogenesis and release
Paper: Endogenous Engineering Reprograms Extracellular Vesicles for Enhanced Therapeutic Function. Jinghui Wang, et al. Adv Sci (Weinh). 2026 Jun;13(36). PMC13317699, F1
Candidate Homo sapiens genes, from OCR of the figure and alias matching: RAB27A, RAB27B, CD81, CD9, CD63

Caption: Schematic illustration of the molecular mechanisms governing extracellular vesicle (EV) biogenesis and release. (I) Cargo sorting and membrane remodeling through the endosomal sorting complex required for transport (ESCRT)‐dependent machinery and the ESCRT‐independent pathway [47]. (i) ESCRT‐dependent cargo sorting. Recruitment of ubiquitinated protein cargoes by clathrin, HRS, and STAM, followed by ESCRT‐I, II, and III‐mediated vesicle budding, supported by the Syntenin‐Alix axis. (ii) ESCRT independent cargo sorting. Membrane remodeling and cargo clustering driven by nSMase2‐mediated ceramide generation and the scaffolding functions of tetraspanin‐enriched microdomains. (II) multivesicular bodies (MVBs) formation. The transition from early sorting endosomes to MVBsvia a Rab5‐to‐Rab7 switch. (III) EV release. Rab27a/Rab27b‐regulated fusion of MVBs with the plasma membrane, culminating in the secretion of EVs. The released EVs are depicted with their characteristic cargo topology: transmembrane proteins are displayed on the EV surface, while cytosolic proteins and nucleic acids are encapsulated within the EV lumen
